# PNT1, GPI mannosyltransferase 1 (Arabidopsis thaliana)

Lipid-related gene in the LIPID MAPS Proteome Database (LMP010442). Gene ID 832274. UniProt F4K8F7, Q500W7.

Synonyms: PEANUT 1; PNT1
GO function: transferase activity, transferring hexosyl groups (IEA)
GO process: GPI anchor biosynthetic process (IEA)
GO component: endoplasmic reticulum membrane (IEA); integral component of membrane (IEA)
Domains: Mannosyltransferase, DXD